Pathway figure: Membrane perception of BL by BRI1 and a coreceptor, BAK1, triggers auto- and transphosphorylation of the receptor kinases ()
Paper: Nuclear protein phosphatases with Kelch-repeat domains modulate the response to brassinosteroids in Arabidopsis. Santiago Mora-García, et al. Genes Dev. 2004 Feb 15;18(4):448-460. PMC359398, F8
Automatic matches of the figure's words to Homo sapiens gene names (unchecked): BEST1, BAK1, BIN2

Caption: Membrane perception of BL by BRI1 and a coreceptor, BAK1, triggers auto- and transphosphorylation of the receptor kinases (). When the signal reaches the nucleus, the activity of BIN2 is depressed, thus allowing PPKL phosphatases to dephosphorylate BES1, which accumulates and regulates the expression of target genes. The subcellular localizations of BIN2 and the proteasome involved in the degradation of phosphorylated BES1 remain undefined, but they are tentatively placed inside the nucleus as are several steps along the pathway.
